Target: MAP7D1
Organism: Homo sapiens
Identifier: Q3KQU3
Protein name: MAP7 domain-containing protein 1

Regulation collected from pathway and interaction resources:
- AR (Androgen receptor) regulates transcription of MAP7D1 [HTRIdb; PMID 20610535]
- PRDM14 (PR domain zinc finger protein 14) regulates transcription of MAP7D1 [HOCOMOCO, PAZAR, ReMap, DoRothEA confidence B; PMID 20953172]
- Binding partners, no direction known: APOA1 [HPRD, SPIKE; PMID 16169070, 17145710]; ATN1 [HPRD, SPIKE; PMID 16713569, 17145710]; COPS6 [HPRD, SPIKE; PMID 16169070, 17145710]

Intercellular roles and location: intracellular